Arf/Sar family, other
KEGG ortholog K07977
Symbol: ARF

## Functional classification
  GTP-binding proteins > Small (Monomeric) G-proteins > Arf/Sar Family > Others

## Genes in model organisms
  Drosophila melanogaster (fruit fly): Arf4, CG17819
  Caenorhabditis elegans (nematode): warf-1
  Arabidopsis thaliana (thale cress): ARFB1A, ARFB1C, ARFB1B
